Organism: Homo sapiens

Regulation collected from pathway and interaction resources:
APOA1 (Apolipoprotein A-I) activates [this gene product] [CellChatDB, CellPhoneDB, CellTalkDB, HINT, HPRD, InnateDB, IntAct, KEGG, SIGNOR; PMID 20064972, 27100352, 12084722, 22271762, 30458687, 12869555]
SNTB2 (Beta-2-syntrophin) acts on [this gene product] [DOMINO, HPRD, Lit-BM-17, PDZBase, SPIKE; PMID 12054535, 16192269, 17145710]
NR1H2 (Oxysterols receptor LXR-beta) activates [this gene product] [BioGRID, Wang; PMID 20951680, 25838426]
APOE (Apolipoprotein E) acts on [this gene product] [CellTalkDB; PMID 24814386]
CREB1 (Cyclic AMP-responsive element-binding protein 1) activates [this gene product] [SPIKE; PMID 20864035]
CSNK2A1 (Casein kinase II subunit alpha) acts on [this gene product] [HPRD, PhosphoNetworks, PhosphoPoint, PhosphoSite, iPTMnet, phosphoELM; PMID 15218032]
EGFR (Epidermal growth factor receptor) inhibits [this gene product] [PhosphoSite, SIGNOR, iPTMnet; PMID 12196520]
FADD (FAS-associated death domain protein) acts on [this gene product] [CellTalkDB, HPRD; PMID 12235128]
LIMK1 (LIM domain kinase 1) acts on [this gene product] [HPRD, PhosphoPoint; PMID 16192283]
LIN7C (Protein lin-7 homolog C) acts on [this gene product] [CellTalkDB, Cellinker, EMBRACE, Fantom5, HPRD, Ramilowski2015, iTALK; PMID 16192275]
LNX1 (E3 ubiquitin-protein ligase LNX) inhibits [this gene product] [SIGNOR; PMID 22889411]
MEGF10 (Multiple epidermal growth factor-like domains protein 10) activates [this gene product] [CellTalkDB, SIGNOR; PMID 17205124]
PLTP (Phospholipid transfer protein) acts on [this gene product] [CellTalkDB, Cellinker, EMBRACE, Fantom5, HPRD, ICELLNET, Ramilowski2015, STRING, connectomeDB2020, iTALK; PMID 14559902]
PRKACA (cAMP-dependent protein kinase catalytic subunit alpha) activates [this gene product] [HPRD, HPRD-phos, PhosphoPoint, PhosphoSite, Reactome, SIGNOR, iPTMnet, phosphoELM; PMID 12196520]
RIMS2 (Regulating synaptic membrane exocytosis protein 2) acts on [this gene product] [CellTalkDB, Cellinker, Fantom5, HPRD, Ramilowski2015, iTALK; PMID 16192289]
SHANK1 (SH3 and multiple ankyrin repeat domains protein 1) acts on [this gene product] [CellTalkDB, EMBRACE, Fantom5, HPRD, Ramilowski2015, iTALK; PMID 16192279]
SPTLC1 (Serine palmitoyltransferase 1) inhibits [this gene product] [HPRD, Wang; PMID 18484747]
Signalling regulators without a cited paper, each inhibits [this gene product]: ADIPOQ [Wang]
Signalling regulators without a cited paper, each acts on [this gene product]: CALM1, CALM2, CALM3 [Fantom5, iTALK]; PRKX, PRKY [HPRD, PhosphoSite, phosphoELM]
Signalling regulators without a cited paper, each activates [this gene product]: NR1H3, OSBPL8, PCYT1A, RXRA, RXRB, RXRG, SAA1, TNF [Wang]; RAC1 [KEGG]
NR1H3 (Oxysterols receptor LXR-alpha) induces transcription of [this gene product] [ExTRI, GEREDB, GOA, HOCOMOCO, KEGG, NTNU.Curated, ReMap, TFactS, TRRUST, DoRothEA confidence A; PMID 10858438, 11264984, 11287605, 11641412, 11788472, 12032171, 12198243, 14764426, 15171719, 15280160, 15292368, 15774904, 15922656, 15949682, 16099444, 16141411, 16254209, 16730733, 16803904, 16901265, 17026988, 17135302, 17526932, 17587765, 17887732, 18372238, 18580406, 19201410, 19258656, 19342446, 19718435, 19787078, 20419060, 20570635, 21219878, 21521932, 22305277, 22389325, 22429094, 22683903, 22711909, 23466610, 23523156, 23686490, 24603323]
PPARG (Peroxisome proliferator-activated receptor gamma) induces transcription of [this gene product] [ExTRI, GEREDB, NTNU.Curated; PMID 11172721, 11742860, 11785957, 12595494, 16530456, 17026988, 18511057, 18758514, 18761326, 20419060, 20951680, 22305277, 22424975, 22429094]
NR1H2 (Oxysterols receptor LXR-beta) induces transcription of [this gene product] [ExTRI, GEREDB, GOA, TFactS, TRRUST, DoRothEA confidence A; PMID 15292368, 15831500, 16141411, 16644917, 16825483, 19258656, 20951680, 21507939, 23523156]
PPARA (Peroxisome proliferator-activated receptor alpha) induces transcription of [this gene product] [ExTRI, GEREDB, NTNU.Curated; PMID 12595494, 16530456, 17026988, 18498712, 18758514, 19201410, 20346718, 20606297]
SP1 (Transcription factor Sp1) induces transcription of [this gene product] [ExTRI, NTNU.Curated, TRRUST, DoRothEA confidence D; PMID 10884428, 11264984, 11839742, 17887732, 21257755, 21779326, 22711909]
SREBF2 (Sterol regulatory element-binding protein 2) represses transcription of [this gene product] [ARACNe-GTEx, ExTRI, HOCOMOCO, NTNU.Curated, TFactS, TRRUST, DoRothEA confidence A; PMID 15358760, 15922656, 16901265, 17526932]
AR (Androgen receptor) induces transcription of [this gene product] [ExTRI, HTRIdb, NTNU.Curated; PMID 15520169, 20610535]
FOSL2 (Fos-related antigen 2) represses transcription of [this gene product] [NTNU.Curated; PMID 11861672, 16224068]
HIF1A (Hypoxia-inducible factor 1-alpha) induces transcription of [this gene product] [ARACNe-GTEx, ExTRI, NTNU.Curated, TFe, DoRothEA confidence A; PMID 15922656, 19828131]
NCOA1 (Nuclear receptor coactivator 1) induces transcription of [this gene product] [ExTRI, GOA; PMID 14764426, 15774904]
NFKB1 complex represses transcription of [this gene product] [ExTRI, TRRUST; PMID 17135302, 22683903]
NFKB1+NFKB2 complex represses transcription of [this gene product] [ExTRI, TRRUST; PMID 17135302, 22683903]
NFKB1+REL complex represses transcription of [this gene product] [ExTRI, TRRUST; PMID 17135302, 22683903]
NFKB1+RELA complex represses transcription of [this gene product] [ExTRI, TRRUST; PMID 17135302, 22683903]
NFKB1+RELB complex represses transcription of [this gene product] [ExTRI, TRRUST; PMID 17135302, 22683903]
NFKB2 complex represses transcription of [this gene product] [ExTRI, TRRUST; PMID 17135302, 22683903]
NFKB2+REL complex represses transcription of [this gene product] [ExTRI, TRRUST; PMID 17135302, 22683903]
NFKB2+RELA complex represses transcription of [this gene product] [ExTRI, TRRUST; PMID 17135302, 22683903]
NFKB2+RELB complex represses transcription of [this gene product] [ExTRI, TRRUST; PMID 17135302, 22683903]
PREB (Guanine nucleotide-exchange factor SEC12) induces transcription of [this gene product] [ExTRI, NTNU.Curated; PMID 20643408, 21521937]
RARA (Retinoic acid receptor alpha) induces transcription of [this gene product] [ExTRI, NTNU.Curated; PMID 19752193, 22353356]
REL complex represses transcription of [this gene product] [ExTRI, TRRUST; PMID 17135302, 22683903]
RELA complex represses transcription of [this gene product] [ExTRI, TRRUST; PMID 17135302, 22683903]
RELA+RELB complex represses transcription of [this gene product] [ExTRI, TRRUST; PMID 17135302, 22683903]
RELB complex represses transcription of [this gene product] [ExTRI, TRRUST; PMID 17135302, 22683903]
REL+RELA complex represses transcription of [this gene product] [ExTRI, TRRUST; PMID 17135302, 22683903]
REL+RELB complex represses transcription of [this gene product] [ExTRI, TRRUST; PMID 17135302, 22683903]
SP3 (Transcription factor Sp3) represses transcription of [this gene product] [ExTRI, GEREDB, NTNU.Curated, RegNetwork, TFactS, TRED, TRRD, TRRUST, DoRothEA confidence A; PMID 10884428, 15922656]
TFAP2A (Transcription factor AP-2-alpha) represses transcription of [this gene product] [ExTRI, NTNU.Curated; PMID 17556657, 18845787]
USF1 (Upstream stimulatory factor 1) induces transcription of [this gene product] [ExTRI, NTNU.Curated, RegNetwork, TRED, TRRUST, DoRothEA confidence A; PMID 11839742, 11861672]
USF2 (Upstream stimulatory factor 2) induces transcription of [this gene product] [ExTRI, NTNU.Curated, RegNetwork, TRED, TRRUST, DoRothEA confidence A; PMID 11839742, 11861672]
ZNF202 (Zinc finger protein 202) represses transcription of [this gene product] [DoRothEA-A, HTRI, HTRIdb, NTNU.Curated, TRRUST, DoRothEA confidence A; PMID 15262183, 15922656]
ARNT (Aryl hydrocarbon receptor nuclear translocator) induces transcription of [this gene product] [ExTRI, NTNU.Curated; PMID 19828131]
CREB1 (Cyclic AMP-responsive element-binding protein 1) induces transcription of [this gene product] [ExTRI, GEREDB, NTNU.Curated; PMID 16373613]
FOXA1 (Hepatocyte nuclear factor 3-alpha) represses transcription of [this gene product] [PAZAR, TRRUST, DoRothEA confidence A; PMID 24807696]
FOXA2 (Hepatocyte nuclear factor 3-beta) represses transcription of [this gene product] [ExTRI, TRRUST, DoRothEA confidence D; PMID 24807696]
FOXP3 (Forkhead box protein P3) regulates transcription of [this gene product] [HTRIdb; PMID 20554955]
HNF1A (Hepatocyte nuclear factor 1-alpha) induces transcription of [this gene product] [ExTRI, NTNU.Curated; PMID 11839742]
HNF4A (Hepatocyte nuclear factor 4-alpha) induces transcription of [this gene product] [ExTRI, NTNU.Curated, PAZAR, DoRothEA confidence D; PMID 22282358]
NFATC2 (Nuclear factor of activated T-cells, cytoplasmic 2) induces transcription of [this gene product] [ExTRI, NTNU.Curated; PMID 19752193]
NFKB1 (Nuclear factor NF-kappa-B p105 subunit) represses transcription of [this gene product] [TRRUST, DoRothEA confidence D; PMID 17135302]
NR3C1 (Glucocorticoid receptor) represses transcription of [this gene product] [ExTRI, GEREDB, NTNU.Curated; PMID 16254209]
RELA (Transcription factor p65) represses transcription of [this gene product] [ExTRI, TRRUST, DoRothEA confidence D; PMID 17135302]
RXRA (Retinoic acid receptor RXR-alpha) induces transcription of [this gene product] [TRRUST, DoRothEA confidence D; PMID 14764426]
SMARCA4 (SWI/SNF-related matrix-associated actin-dependent regulator of chromatin subfamily A member 4) induces transcription of [this gene product] [GOA; PMID 15774904]
STAT3 (Signal transducer and activator of transcription 3) induces transcription of [this gene product] [TRRUST, DoRothEA confidence D; PMID 19783654]
THRA (Thyroid hormone receptor alpha) represses transcription of [this gene product] [ExTRI, NTNU.Curated; PMID 14769039]
Transcription factors without a cited paper, each regulates transcription of [this gene product]: E2F1 [PAZAR, RegNetwork, TRED, DoRothEA confidence A]
hsa-miR-33a-5p targets the mRNA of [this gene product] [miRTarBase; PMID 20466882, 20466885, 20566875]
hsa-miR-27a targets the mRNA of [this gene product] [miRTarBase; PMID 23451058, 24608080]
hsa-miR-27b targets the mRNA of [this gene product] [miRTarBase; PMID 24608080, 26520906]
hsa-miR-128a targets the mRNA of [this gene product] [miRTarBase; PMID 23990020]
hsa-miR-17-5p targets the mRNA of [this gene product] [miRTarBase; PMID 25785043]
hsa-miR-19a targets the mRNA of [this gene product] [miRTarBase; PMID 23451058]
hsa-miR-26a-5p targets the mRNA of [this gene product] [miRTarBase; PMID 22673513]
hsa-miR-26b-5p targets the mRNA of [this gene product] [miRTarBase; PMID 22673513]
hsa-miR-33b targets the mRNA of [this gene product] [miRTarBase, miRecords; PMID 20466882]
hsa-miR-613 targets the mRNA of [this gene product] [miRTarBase; PMID 24751522]
hsa-miR-758 targets the mRNA of [this gene product] [miRecords; PMID 21885853]
hsa-miR-760 targets the mRNA of [this gene product] [ncRDeathDB; PMID 25661353]
hsa-miR-885-5p targets the mRNA of [this gene product] [miRTarBase; PMID 31852997]
hsa-miR-93 targets the mRNA of [this gene product] [miRTarBase; PMID 25785043]
Small molecules without a cited paper, each acts on [this gene product]: 30323, 31703 [CancerDrugsDB]
Phosphorylation at Ser1042 by PRKACA [HPRD, KEA, PhosphoSite, Reactome, SIGNOR, phosphoELM; PMID 12196520]; PRKX [HPRD, PhosphoSite, phosphoELM]; PRKY [HPRD, PhosphoSite, phosphoELM]
Phosphorylation at Thr1242 by CSNK2A1 [KEA, PhosphoNetworks, PhosphoSite, phosphoELM; PMID 15218032]
Phosphorylation at Thr1243 by CSNK2A1 [KEA, PhosphoNetworks, PhosphoSite, phosphoELM; PMID 15218032]
Phosphorylation at Ser1255 by CSNK2A1 [KEA, PhosphoSite, phosphoELM; PMID 15218032]
Phosphorylation at Ser2054 by EGFR [PhosphoSite, SIGNOR; PMID 12196520]; PRKACA [HPRD, KEA, PhosphoSite, Reactome, SIGNOR, phosphoELM; PMID 12196520]; PRKX [HPRD, PhosphoSite, phosphoELM]; PRKY [HPRD, PhosphoSite, phosphoELM]
Binding partners, no direction known: ARHGEF12 [HPRD, SPIKE; PMID 16192274, 17145710]; DLG2 [HPRD, SPIKE; PMID 16192276, 17145710]; DLG3 [HPRD, SPIKE; PMID 16192271, 17145710]; LIN7A [HINT, HPRD; PMID 14722086, 16192278]; LIN7B [HPRD, SPIKE; PMID 16192277, 17145710]; MPDZ [HPRD, SPIKE; PMID 16192269, 17145710]; SNTA1 [HPRD, Lit-BM-17, SPIKE; PMID 14722086, 16192274, 16192269, 17145710]; SNTB1 [HPRD, Lit-BM-17, SPIKE; PMID 16192270, 16192292, 16192269, 17145710]

Intercellular roles and location: cell surface, cell surface ligand, extracellular, intracellular, plasma membrane, transmembrane, transporter

Target: ABCA1
Identifier: O95477
Protein name: Phospholipid-transporting ATPase ABCA1